Pathway: N(7)-methylguanine-tRNA biosynthesis
Organism: Mesomycoplasma hyopneumoniae (strain 7448) (Mycoplasma hyopneumoniae)

Class: tRNA modification

Member: tRNA (guanine-N(7)-)-methyltransferase, gene trmB (MHP7448_0465), UniProt Q4A7Q7, EC 2.1.1.33
  guanosine(46) in tRNA + S-adenosyl-L-methionine = N(7)-methylguanosine(46) in tRNA + S-adenosyl-L-homocysteine [RHEA:42708]
  Function: Catalyzes the formation of N(7)-methylguanine at position 46 (m7G46) in tRNA.
  Evidence for the pathway: by sequence model
